Caption: Effects of altered gravity on cGMP signaling in melanocytes and non-metastatic and metastatic melanoma cells. (A) cGMP signaling under hypergravity condition (black color). Hypergravity induces an increase in sGCβ1-MRP4/MRP5-dependent cGMP efflux as well as in melanin content in human melanocytes/non-metastatic melanoma cells (NMMCs). The expression of iNOS/GC-A/GC-B expression in NMMCs and expression of e/iNOS/GC-A/GC-B/MRP4/MRP5 in metastatic melanoma cells (MMCs) were not altered. (B) cGMP signaling under simulated microgravity conditions (red color). Simulated microgravity down-regulates the eNOS-sGCβ1-MRP4/MRP5 pathway in NMMCs as well as the expression of e/iNOS, GC-A/GC-B/PKG/MRP5, and motility of highly metastatic melanoma cells (MMCs). The expression of iNOS/PKGI/PDE5A/Tyr in NMMCs was not altered under simulated microgravity condition.
Paper: Guanylyl Cyclase-cGMP Signaling Pathway in Melanocytes: Differential Effects of Altered Gravity in Non-Metastatic and Metastatic Cells. Krassimira Ivanova, et al. Int J Mol Sci. 2020 Feb;21(3):1139. PMC7037284, F3
Pathway figure: Altered gravity on cGMP signaling in melanocytes and non-metastatic and metastatic melanoma cells
